Graphical summary
Autophagy Induction by HIV-Tat and Methamphetamine in Primary Midbrain Neuronal Cells of Tree Shrews via the mTOR Signaling and ATG5/ATG7 Pathway. Juan Li, et al. Front Neurosci. 2018;12:921. PMC6291520, FIGURE 6

Graphical summary. METH induces autophagy among primary midbrain neuronal cells and that HIV-Tat synergistically enhances the level of autophagy.

Text mining of the figure suggests these Homo sapiens genes: MTOR, ATG5, ATG7
